Pathway figure: Molecular mechanism that drives the positive impact of CSE in OVA-induced AR mouse model
Paper: Chaenomeles sinensis Extract Ameliorates Ovalbumin-Induced Allergic Rhinitis by Inhibiting the IL-33/ST2 Axis and Regulating Epithelial Cell Dysfunction. Juan Jin, et al. Foods. 2024 Feb;13(4). PMC10888344, F9
Automatic matches of the figure's words to Homo sapiens gene names (unchecked): IL33, ST2, TNF, MBP, CDH1

Caption: Potential molecular mechanism that drives the positive impact of CSE in OVA-induced AR mouse model. Allergen exposure stimulates the release of IL-33 from the nucleus of necrotic cells and its subsequent accumulation in extracellular space. Here, IL-33 interacts with membrane-bound ST2 receptor via its cytokine domain in response to cellular injury. This triggers Th2 immune responses and stimulates the differentiation of Th0 cells to Th2 cells. This cascade enhances the recruitment of immune cells such as eosinophils and mast cells to the airways. Moreover, Th2 cells suppress the transcription of tight junction proteins such as E-cadherin, occludin, and ZO-1. In conjunction with the cytokines secreted by Th2 cells, leukocytes are recruited and activated, thus resulting in allergic inflammatory symptoms. However, CSE can significantly inhibit IL-33 levels and subsequent ST2 in OVA-induced AR mice, indicating that CSE can provide a protective effect against OVA-induced AR by regulating the infiltration of inflammatory cells, accumulation of mucus, and OVA-specific immunoglobulins. These multiple forms of interference by CSE modulate the IL-33/ST2/Th2 signaling pathway
